Caption: Progress of this study and the effects of AMD, RTD, and their “cocktail” on the Akt-related signaling pathway in vitro and in vivo.
Paper: Cocktail of Astragalus Membranaceus and Radix Trichosanthis Suppresses Melanoma Tumor Growth and Cell Migration Through Regulation of Akt-Related Signaling Pathway. Qiuyan Zhang, et al. Front Pharmacol. 2022;13:880215. PMC9198299, F10
Pathway figure: Cocktail of Astragalus Membranaceus and Radix Trichosanthis Suppresses Melanoma Tumor Growth and Cell Migration Through Regulation of Akt-Related Signaling Pathway
